MNXR134682: chalcone and stilbene synthase family protein

Reaction: isoliquiritigenin (MNXM1106769) = (E)-4-coumaroyl-CoA (MNXM1363816)
Not balanced or not checked.
EC numbers: 1.3.1.-; 2.3.1.74 (chalcone synthase)

The same reaction in each source database:
- ModelSEED rxn04422 (chalcone and stilbene synthase family protein; R_R06568_c): 4-Coumaroyl-CoA = Isoliquiritigenin
